GMP biosynthesis in Staphylococcus aureus (strain USA300 / TCH1516)

Class: Purine metabolism

Sub-pathway: GMP from XMP (L-Gln route)
Step 1 of 1: GMP synthase [glutamine-hydrolyzing], gene guaA (USA300HOU_0414), UniProt A8Z0R1, EC 6.3.5.2
  XMP + L-glutamine + ATP + H2O = GMP + L-glutamate + AMP + diphosphate + 2 H(+) [RHEA:11680]
  Function: Catalyzes the synthesis of GMP from XMP.
  Evidence for the pathway: by sequence model
